# type 4 fimbrial biogenesis protein PilZ (pilZ, PA2960)

Organism: Pseudomonas aeruginosa PAO1
Location: Unknown
General function: movement of cell or subcellular component, pilus assembly
Specific function: cyclic-di-GMP binding

## Gene Ontology
Function: cyclic-di-GMP binding
Process: movement of cell or subcellular component; pilus assembly